# Companion cells, floral abscission zone

Organism: Arabidopsis thaliana
Source: GreenCells
Tissue: floral abscission zone

Published markers (2):
- PP2-A1 (phloem protein 2-A1): PP2-a1; https://doi.org/10.1101/2022.07.14.500021
- SUC2 (sucrose-proton symporter 2): SUC2; https://doi.org/10.1101/2022.07.14.500021
